Curated chemical-gene interactions, Comparative Toxicogenomics Database (part 2 of 2)
Organism: Rattus norvegicus

- manganese chloride inhibits the reaction [[Flavin Mononucleotide co-treated with Sodium Chloride co-treated with Edetic Acid co-treated with ammonium ferrous sulfate co-treated with the compound metabolite co-treated with Enzymes and Coenzymes] results in increased lipid oxidation] (PMID 106178)
- manganese chloride inhibits the reaction [[[Flavin Mononucleotide co-treated with Sodium Chloride co-treated with Edetic Acid co-treated with ammonium ferrous sulfate co-treated with the compound metabolite co-treated with Enzymes and Coenzymes] results in increased lipid oxidation] which results in increased abundance of Malondialdehyde] (PMID 106178)
- Mercuric Chloride inhibits the reaction [[Flavin Mononucleotide co-treated with Sodium Chloride co-treated with Edetic Acid co-treated with ammonium ferrous sulfate co-treated with the compound metabolite co-treated with Enzymes and Coenzymes] results in increased lipid oxidation] (PMID 106178)
- Mercuric Chloride inhibits the reaction [[[Flavin Mononucleotide co-treated with Sodium Chloride co-treated with Edetic Acid co-treated with ammonium ferrous sulfate co-treated with the compound metabolite co-treated with Enzymes and Coenzymes] results in increased lipid oxidation] which results in increased abundance of Malondialdehyde] (PMID 106178)
- methylaniline inhibits the reaction [[Flavin Mononucleotide co-treated with Sodium Chloride co-treated with Edetic Acid co-treated with ammonium ferrous sulfate co-treated with the compound metabolite co-treated with Enzymes and Coenzymes] results in increased lipid oxidation] (PMID 106178)
- methylaniline inhibits the reaction [[[Flavin Mononucleotide co-treated with Sodium Chloride co-treated with Edetic Acid co-treated with ammonium ferrous sulfate co-treated with the compound metabolite co-treated with Enzymes and Coenzymes] results in increased lipid oxidation] which results in increased abundance of Malondialdehyde] (PMID 106178)
- [the compound co-treated with adenosine diphosphate-ferric chelate] results in increased lipid oxidation, in Microsomes, Liver (PMID 12738181)
- [[the compound co-treated with adenosine diphosphate-ferric chelate] results in increased lipid oxidation] which results in increased abundance of Thiobarbituric Acid Reactive Substances, in Microsomes, Liver (PMID 12738181)
- the compound inhibits the reaction [[Flavin Mononucleotide co-treated with Sodium Chloride co-treated with Edetic Acid co-treated with ammonium ferrous sulfate co-treated with the compound metabolite co-treated with Enzymes and Coenzymes] results in increased lipid oxidation] (PMID 106178)
- the compound inhibits the reaction [[[Flavin Mononucleotide co-treated with Sodium Chloride co-treated with Edetic Acid co-treated with ammonium ferrous sulfate co-treated with the compound metabolite co-treated with Enzymes and Coenzymes] results in increased lipid oxidation] which results in increased abundance of Malondialdehyde] (PMID 106178)
- p-Chloromercuribenzoic Acid inhibits the reaction [[Flavin Mononucleotide co-treated with Sodium Chloride co-treated with Edetic Acid co-treated with ammonium ferrous sulfate co-treated with the compound metabolite co-treated with Enzymes and Coenzymes] results in increased lipid oxidation] (PMID 106178)
- p-Chloromercuribenzoic Acid inhibits the reaction [[[Flavin Mononucleotide co-treated with Sodium Chloride co-treated with Edetic Acid co-treated with ammonium ferrous sulfate co-treated with the compound metabolite co-treated with Enzymes and Coenzymes] results in increased lipid oxidation] which results in increased abundance of Malondialdehyde] (PMID 106178)
- Proadifen inhibits the reaction [[Flavin Mononucleotide co-treated with Sodium Chloride co-treated with Edetic Acid co-treated with ammonium ferrous sulfate co-treated with the compound metabolite co-treated with Enzymes and Coenzymes] results in increased lipid oxidation] (PMID 106178)
- Proadifen inhibits the reaction [[[Flavin Mononucleotide co-treated with Sodium Chloride co-treated with Edetic Acid co-treated with ammonium ferrous sulfate co-treated with the compound metabolite co-treated with Enzymes and Coenzymes] results in increased lipid oxidation] which results in increased abundance of Malondialdehyde] (PMID 106178)
- Quercetin inhibits the reaction [[the compound co-treated with adenosine diphosphate-ferric chelate] results in increased lipid oxidation], in Microsomes, Liver (PMID 12738181)
- Quercetin inhibits the reaction [[[the compound co-treated with adenosine diphosphate-ferric chelate] results in increased lipid oxidation] which results in increased abundance of Thiobarbituric Acid Reactive Substances], in Microsomes, Liver (PMID 12738181)
- stannous sulfate inhibits the reaction [[Flavin Mononucleotide co-treated with Sodium Chloride co-treated with Edetic Acid co-treated with ammonium ferrous sulfate co-treated with the compound metabolite co-treated with Enzymes and Coenzymes] results in increased lipid oxidation] (PMID 106178)
- stannous sulfate inhibits the reaction [[[Flavin Mononucleotide co-treated with Sodium Chloride co-treated with Edetic Acid co-treated with ammonium ferrous sulfate co-treated with the compound metabolite co-treated with Enzymes and Coenzymes] results in increased lipid oxidation] which results in increased abundance of Malondialdehyde] (PMID 106178)
- taxifolin inhibits the reaction [[the compound co-treated with adenosine diphosphate-ferric chelate] results in increased lipid oxidation], in Microsomes, Liver (PMID 12738181)
- taxifolin inhibits the reaction [[[the compound co-treated with adenosine diphosphate-ferric chelate] results in increased lipid oxidation] which results in increased abundance of Thiobarbituric Acid Reactive Substances], in Microsomes, Liver (PMID 12738181)
- Thymol inhibits the reaction [[Flavin Mononucleotide co-treated with Sodium Chloride co-treated with Edetic Acid co-treated with ammonium ferrous sulfate co-treated with the compound metabolite co-treated with Enzymes and Coenzymes] results in increased lipid oxidation] (PMID 106178)
- Thymol inhibits the reaction [[[Flavin Mononucleotide co-treated with Sodium Chloride co-treated with Edetic Acid co-treated with ammonium ferrous sulfate co-treated with the compound metabolite co-treated with Enzymes and Coenzymes] results in increased lipid oxidation] which results in increased abundance of Malondialdehyde] (PMID 106178)
- Uranyl Nitrate inhibits the reaction [[Flavin Mononucleotide co-treated with Sodium Chloride co-treated with Edetic Acid co-treated with ammonium ferrous sulfate co-treated with the compound metabolite co-treated with Enzymes and Coenzymes] results in increased lipid oxidation] (PMID 106178)
- Uranyl Nitrate inhibits the reaction [[[Flavin Mononucleotide co-treated with Sodium Chloride co-treated with Edetic Acid co-treated with ammonium ferrous sulfate co-treated with the compound metabolite co-treated with Enzymes and Coenzymes] results in increased lipid oxidation] which results in increased abundance of Malondialdehyde] (PMID 106178)
- the compound inhibits the reaction [TIGAR protein affects the reaction [1-Methyl-4-phenylpyridinium affects lysosome organization]], in PC12 Cells (PMID 33359019)
- 2,5-dimethylfuran inhibits the reaction [the compound results in increased membrane lipid catabolic process], in Epidermis, Microsomes (PMID 6619568)
- 2-methyl-2,4-thiazolidine dicarboxylate inhibits the reaction [the compound results in increased membrane lipid catabolic process], in Microsomes, Liver (PMID 2634830)
- alpha-Tocopherol inhibits the reaction [Doxorubicin promotes the reaction [[the compound co-treated with Iron] results in increased membrane lipid catabolic process]], in Microsomes, Liver (PMID 3169265)
- alpha-Tocopherol inhibits the reaction [the compound results in increased membrane lipid catabolic process], in Liver, Cell Nucleus (PMID 2794794)
- alpha-Tocopherol inhibits the reaction [the compound results in increased membrane lipid catabolic process], in Epidermis, Microsomes (PMID 6619568)
- Atenolol inhibits the reaction [[the compound co-treated with adenosine diphosphate-ferric chelate] results in increased membrane lipid catabolic process], in Microsomes, Liver (PMID 7767939)
- beta Carotene inhibits the reaction [Doxorubicin promotes the reaction [[the compound co-treated with Iron] results in increased membrane lipid catabolic process]], in Microsomes, Liver (PMID 3169265)
- beta Carotene inhibits the reaction [the compound results in increased membrane lipid catabolic process], in Epidermis, Microsomes (PMID 6619568)
- CAT inhibits the reaction [the compound results in increased membrane lipid catabolic process], in Epidermis, Microsomes (PMID 6619568)
- Cysteine inhibits the reaction [the compound results in increased membrane lipid catabolic process], in Microsomes, Liver (PMID 2634830)
- [Daunorubicin co-treated with the compound] results in increased membrane lipid catabolic process, in Liver, Microsomes (PMID 2543512)
- [Doxorubicin co-treated with the compound] results in increased membrane lipid catabolic process, in Liver, Microsomes (PMID 2543512)
- Doxorubicin promotes the reaction [[the compound co-treated with Iron] results in increased membrane lipid catabolic process], in Microsomes, Liver (PMID 3169265)
- [Epirubicin co-treated with the compound] results in increased membrane lipid catabolic process, in Liver, Microsomes (PMID 2543512)
- Glutathione promotes the reaction [alpha-Tocopherol inhibits the reaction [the compound results in increased membrane lipid catabolic process]], in Liver, Cell Nucleus (PMID 2794794)
- Glutathione promotes the reaction [[the compound co-treated with adenosine diphosphate-ferric chelate] results in increased membrane lipid catabolic process], in Epidermis, Microsomes (PMID 6619568)
- Glutathione promotes the reaction [the compound results in increased membrane lipid catabolic process], in Epidermis, Microsomes (PMID 6619568)
- Iron affects the reaction [[Daunorubicin co-treated with the compound] results in increased membrane lipid catabolic process], in Liver, Microsomes (PMID 2543512)
- Iron affects the reaction [[Doxorubicin co-treated with the compound] results in increased membrane lipid catabolic process], in Liver, Microsomes (PMID 2543512)
- Iron affects the reaction [[Epirubicin co-treated with the compound] results in increased membrane lipid catabolic process], in Liver, Microsomes (PMID 2543512)
- Metoprolol inhibits the reaction [[the compound co-treated with adenosine diphosphate-ferric chelate] results in increased membrane lipid catabolic process], in Microsomes, Liver (PMID 7767939)
- [the compound co-treated with adenosine diphosphate-ferric chelate] results in increased membrane lipid catabolic process, in Epidermis, Microsomes (PMID 6619568)
- [the compound co-treated with adenosine diphosphate-ferric chelate] results in increased membrane lipid catabolic process, in Heart, Submitochondrial Particles (PMID 7548029)
- [the compound co-treated with adenosine diphosphate-ferric chelate] results in increased membrane lipid catabolic process, in Muscle, Skeletal, Submitochondrial Particles (PMID 7548029)
- [the compound co-treated with adenosine diphosphate-ferric chelate] results in increased membrane lipid catabolic process, in Liver, Submitochondrial Particles (PMID 7548029)
- [the compound co-treated with adenosine diphosphate-ferric chelate] results in increased membrane lipid catabolic process, in Microsomes, Liver (PMID 7767939)
- [the compound co-treated with Iron] results in increased membrane lipid catabolic process, in Microsomes, Liver (PMID 3169265)
- the compound deficiency inhibits the reaction [Naproxen metabolite results in increased membrane lipid catabolic process], in Microsomes, Liver (PMID 7718302)
- the compound deficiency inhibits the reaction [Naproxen results in increased membrane lipid catabolic process], in Microsomes, Liver (PMID 7718302)
- the compound inhibits the reaction [13-hydroperoxylinolenic acid results in increased membrane lipid catabolic process], in Microsomes, Liver (PMID 6860707)
- the compound inhibits the reaction [cumene hydroperoxide results in increased membrane lipid catabolic process], in Liver, Submitochondrial Particles (PMID 3453688)
- the compound inhibits the reaction [cumene hydroperoxide results in increased membrane lipid catabolic process], in Microsomes, Liver (PMID 6860707)
- the compound inhibits the reaction [Phosphatidylcholines analog results in increased membrane lipid catabolic process], in Microsomes, Liver (PMID 6860707)
- the compound results in increased membrane lipid catabolic process, in Liver, Cell Nucleus (PMID 2794794)
- the compound results in increased membrane lipid catabolic process, in Epidermis, Microsomes (PMID 6619568)
- the compound results in increased membrane lipid catabolic process, in Heart, Microsomes (PMID 2706019)
- the compound results in increased membrane lipid catabolic process, in Microsomes, Liver (PMID 2116696, 2634830, 2706019)
- Nifedipine inhibits the reaction [the compound results in increased membrane lipid catabolic process], in Microsomes, Liver (PMID 2706019)
- Penicillamine inhibits the reaction [the compound results in increased membrane lipid catabolic process], in Microsomes, Liver (PMID 2634830)
- Pindolol inhibits the reaction [[the compound co-treated with adenosine diphosphate-ferric chelate] results in increased membrane lipid catabolic process], in Microsomes, Liver (PMID 7767939)
- Propranolol inhibits the reaction [[the compound co-treated with adenosine diphosphate-ferric chelate] results in increased membrane lipid catabolic process], in Microsomes, Liver (PMID 7767939)
- Rotenone affects the reaction [the compound inhibits the reaction [cumene hydroperoxide results in increased membrane lipid catabolic process]], in Liver, Submitochondrial Particles (PMID 3453688)
- Spermine inhibits the reaction [the compound results in increased membrane lipid catabolic process], in Microsomes, Liver (PMID 3251335)
- thiazolidine-4-carboxylic acid inhibits the reaction [the compound results in increased membrane lipid catabolic process], in Microsomes, Liver (PMID 2634830)
- Vitamin A inhibits the reaction [Doxorubicin promotes the reaction [[the compound co-treated with Iron] results in increased membrane lipid catabolic process]], in Microsomes, Liver (PMID 3169265)
- candesartan cilexetil inhibits the reaction [[Methamphetamine affects the compound biosynthetic process] which results in increased abundance of the compound], in Brain (PMID 33421459)
- [Methamphetamine affects the compound biosynthetic process] which results in increased abundance of the compound, in Brain (PMID 33421459)
- [Ammonium Chloride results in increased the compound metabolic process] which results in increased abundance of the compound, in Liver, Hepatocytes, Cells, Cultured (PMID 31974165)
- [Dihydroxyacetone affects the compound metabolic process] which results in increased abundance of the compound, in Myocytes, Cardiac, Cell Line (PMID 38582340)
- [Doxorubicin affects the compound metabolic process] which results in decreased abundance of the compound, in Myocytes, Cardiac, Cell Line, Transformed (PMID 36805482)
- [Glucose co-treated with S 4048] inhibits the reaction [[Ammonium Chloride results in increased the compound metabolic process] which results in increased abundance of the compound], in Liver, Hepatocytes, Cells, Cultured (PMID 31974165)
- [[Glucose co-treated with S 4048] results in increased the compound metabolic process] which results in decreased abundance of the compound, in Liver, Hepatocytes, Cells, Cultured (PMID 31974165)
- [[[Glucose co-treated with S 4048] results in increased susceptibility to Metformin] which results in increased the compound metabolic process] which results in increased abundance of the compound, in Liver, Hepatocytes, Cells, Cultured (PMID 31974165)
- Metformin inhibits the reaction [[[Glucose co-treated with S 4048] results in increased the compound metabolic process] which results in decreased abundance of the compound], in Liver, Hepatocytes, Cells, Cultured (PMID 31974165)
- qiangxin inhibits the reaction [[Doxorubicin affects the compound metabolic process] which results in decreased abundance of the compound], in Myocytes, Cardiac, Cell Line, Transformed (PMID 36805482)
- the compound inhibits the reaction [Kainic Acid results in increased negative regulation of cell population proliferation], in Cerebral Cortex, Neurons, Cells, Cultured (PMID 32057834)
- [camphene co-treated with geraniol] inhibits the reaction [[nimesulide results in increased nicotinamide nucleotide metabolic process] which results in increased oxidation of the compound], in Mitochondria, Liver (PMID 22509279)
- [nimesulide results in increased nicotinamide nucleotide metabolic process] which results in increased oxidation of the compound, in Mitochondria, Liver (PMID 22509279)
- Silymarin inhibits the reaction [[nimesulide results in increased nicotinamide nucleotide metabolic process] which results in increased oxidation of the compound], in Mitochondria, Liver (PMID 22509279)
- alpha-naphthoflavone inhibits the reaction [the compound results in increased oxidative demethylation], in Liver, Microsomes (PMID 8498088)
- alpha-naphthoflavone inhibits the reaction [[the compound results in increased oxidative demethylation] which results in decreased methylation of tangeretin], in Liver, Microsomes (PMID 8498088)
- alpha-naphthoflavone inhibits the reaction [[the compound results in increased oxidative demethylation] which results in increased chemical synthesis of Formaldehyde], in Liver, Microsomes (PMID 8498088)
- aminobenzothiazole compound inhibits the reaction [the compound results in increased oxidative demethylation], in Liver, Microsomes (PMID 8498088)
- aminobenzothiazole compound inhibits the reaction [[the compound results in increased oxidative demethylation] which results in decreased methylation of tangeretin], in Liver, Microsomes (PMID 8498088)
- aminobenzothiazole compound inhibits the reaction [[the compound results in increased oxidative demethylation] which results in increased chemical synthesis of Formaldehyde], in Liver, Microsomes (PMID 8498088)
- Carbon Monoxide inhibits the reaction [the compound results in increased oxidative demethylation], in Liver, Microsomes (PMID 8498088)
- Carbon Monoxide inhibits the reaction [[the compound results in increased oxidative demethylation] which results in decreased methylation of tangeretin], in Liver, Microsomes (PMID 8498088)
- Carbon Monoxide inhibits the reaction [[the compound results in increased oxidative demethylation] which results in increased chemical synthesis of Formaldehyde], in Liver, Microsomes (PMID 8498088)
- flavone promotes the reaction [the compound results in increased oxidative demethylation], in Liver, Microsomes (PMID 8498088)
- flavone promotes the reaction [[the compound results in increased oxidative demethylation] which results in decreased methylation of tangeretin], in Liver, Microsomes (PMID 8498088)
- flavone promotes the reaction [[the compound results in increased oxidative demethylation] which results in increased chemical synthesis of Formaldehyde], in Liver, Microsomes (PMID 8498088)
- Methylcholanthrene promotes the reaction [the compound results in increased oxidative demethylation], in Liver, Microsomes (PMID 8498088)
- Methylcholanthrene promotes the reaction [[the compound results in increased oxidative demethylation] which results in decreased methylation of tangeretin], in Liver, Microsomes (PMID 8498088)
- Methylcholanthrene promotes the reaction [[the compound results in increased oxidative demethylation] which results in increased chemical synthesis of Formaldehyde], in Liver, Microsomes (PMID 8498088)
- Metyrapone inhibits the reaction [the compound results in increased oxidative demethylation], in Liver, Microsomes (PMID 8498088)
- Metyrapone inhibits the reaction [[the compound results in increased oxidative demethylation] which results in decreased methylation of tangeretin], in Liver, Microsomes (PMID 8498088)
- Metyrapone inhibits the reaction [[the compound results in increased oxidative demethylation] which results in increased chemical synthesis of Formaldehyde], in Liver, Microsomes (PMID 8498088)
- the compound results in increased oxidative demethylation, in Liver, Microsomes (PMID 8498088)
- [the compound results in increased oxidative demethylation] which results in decreased methylation of tangeretin, in Liver, Microsomes (PMID 8498088)
- [the compound results in increased oxidative demethylation] which results in increased chemical synthesis of Formaldehyde, in Liver, Microsomes (PMID 8498088)
- Piperonyl Butoxide inhibits the reaction [the compound results in increased oxidative demethylation], in Liver, Microsomes (PMID 8498088)
- Piperonyl Butoxide inhibits the reaction [[the compound results in increased oxidative demethylation] which results in decreased methylation of tangeretin], in Liver, Microsomes (PMID 8498088)
- Piperonyl Butoxide inhibits the reaction [[the compound results in increased oxidative demethylation] which results in increased chemical synthesis of Formaldehyde], in Liver, Microsomes (PMID 8498088)
- Propyl Gallate inhibits the reaction [the compound results in increased oxidative demethylation], in Liver, Microsomes (PMID 8498088)
- Propyl Gallate inhibits the reaction [[the compound results in increased oxidative demethylation] which results in decreased methylation of tangeretin], in Liver, Microsomes (PMID 8498088)
- Propyl Gallate inhibits the reaction [[the compound results in increased oxidative demethylation] which results in increased chemical synthesis of Formaldehyde], in Liver, Microsomes (PMID 8498088)
- the compound inhibits the reaction [Kainic Acid results in increased positive regulation of astrocyte activation], in Corpus Striatum (PMID 32057834)
- the compound inhibits the reaction [Kainic Acid results in increased positive regulation of cytosolic calcium ion concentration], in Cerebral Cortex, Neurons, Cells, Cultured (PMID 32057834)
- the compound inhibits the reaction [Kainic Acid results in increased positive regulation of microglial cell activation], in Corpus Striatum (PMID 32057834)
- the compound inhibits the reaction [Kainic Acid results in increased positive regulation of neuron death], in Corpus Striatum (PMID 32057834)
- the compound inhibits the reaction [Kainic Acid results in increased positive regulation of reactive oxygen species biosynthetic process], in Cerebral Cortex, Neurons, Cells, Cultured (PMID 32057834)
- the compound promotes the reaction [Flutamide results in increased protein modification process], in Liver, Microsomes (PMID 8386241)
- the compound inhibits the reaction [TIGAR protein affects the reaction [[1-Methyl-4-phenylpyridinium affects reactive oxygen species metabolic process] which results in increased abundance of Reactive Oxygen Species]], in PC12 Cells (PMID 33359019)
- 3-methylquercetin inhibits the reaction [the compound analog results in increased superoxide anion generation], in Myocytes, Smooth Muscle (PMID 25562607)
- kaempferol inhibits the reaction [the compound analog results in increased superoxide anion generation], in Myocytes, Smooth Muscle (PMID 25562607)
- the compound analog results in increased superoxide anion generation, in Myocytes, Smooth Muscle (PMID 25562607)
- the compound results in increased superoxide anion generation, in Aorta, Myocytes, Smooth Muscle (PMID 18801486)
- quercetin 3'-sulfate inhibits the reaction [the compound results in increased superoxide anion generation], in Aorta, Myocytes, Smooth Muscle (PMID 18801486)
- Quercetin inhibits the reaction [the compound analog results in increased superoxide anion generation], in Myocytes, Smooth Muscle (PMID 25562607)
- Quercetin inhibits the reaction [the compound results in increased superoxide anion generation], in Aorta, Myocytes, Smooth Muscle (PMID 18801486)
- the compound results in increased toxin catabolic process, in Liver, Subcellular Fractions (PMID 28414161)
- [the compound results in increased toxin catabolic process] which results in increased metabolism of Okadaic Acid, in Liver, Subcellular Fractions (PMID 28414161)
- [NAD co-treated with the compound] results in increased xenobiotic catabolic process, in Liver, Microsomes (PMID 7483660)
- [[NAD co-treated with the compound] results in increased xenobiotic catabolic process] which results in increased metabolism of hydrazine, in Liver, Microsomes (PMID 7483660)
- the compound deficiency results in decreased xenobiotic catabolic process, in Liver, Microsomes (PMID 7483660)
- [the compound deficiency results in decreased xenobiotic catabolic process] which results in decreased metabolism of hydrazine, in Liver, Microsomes (PMID 7483660)
- the compound results in increased xenobiotic catabolic process, in Liver, Microsomes (PMID 9817083, 9929512)
- [the compound results in increased xenobiotic catabolic process] which results in increased degradation of 3,5,5-trimethylhexanoylferrocene, in Liver, Microsomes (PMID 9929512)
- [[the compound results in increased xenobiotic catabolic process] which results in increased degradation of 3,5,5-trimethylhexanoylferrocene] which results in increased abundance of Iron, in Liver, Microsomes (PMID 9929512)
- [the compound results in increased xenobiotic catabolic process] which results in increased metabolism of nonylphenol, in Liver, Microsomes (PMID 9817083)
- [the compound co-treated with Glutathione] results in increased xenobiotic metabolic process, in Microsomes, Liver (PMID 27769111)
- [[the compound co-treated with Glutathione] results in increased xenobiotic metabolic process] which results in increased oxidation of and results in increased glutathionylation of saracatinib, in Microsomes, Liver (PMID 27769111)
- the compound results in increased xenobiotic metabolic process, in Microsomes, Liver (PMID 29667811)
- [the compound results in increased xenobiotic metabolic process] which results in increased oxidation of physcione, in Microsomes, Liver (PMID 29667811)

Compound: NADP (MeSH D009249)
